(S)-2-Acetolactate (cpd19047) in ModelSEED biochemistry

formula C5H7O4, charge -1, mass 132.0; SMILES CC(=O)C(C)(O)C(=O)[O-]; InChIKey NMDWGEGFJUBKLB-YFKPBYRVSA-M

Synonyms: (2S)-2-hydroxy-2-methyl-3-oxobutanoate; (2S)-2-acetolactate; (S)-2-hydroxy-2-methyl-3-oxobutanoate; (S)-2-Hydroxy-2-methyl-3-oxobutanoate; alpha-acetolactate

KEGG C06010; MetaCyc 2-ACETO-LACTATE; ChEBI 58476; BiGG alac__S

Formed in:
- 2 Pyruvate + H+ => CO2 + (S)-2-Acetolactate (rxn15021, EC 2.2.1.6, 4.1.3.18)
- NADP + (R)-2,3-Dihydroxy-3-methylbutanoate <=> NADPH + H+ + (S)-2-Acetolactate (rxn15466, EC 1.1.1.86)
- NADP + DIOH-ISOVALERATE <=> NADPH + H+ + (S)-2-Acetolactate (rxn19027, EC 1.1.1.86)
- (S)-2-Acetolactate [inside] <=> (S)-2-Acetolactate [outside] (rxn32510)
- (R)-2,3-Dihydroxy-3-methylbutanoate + NAD-P-OR-NOP <=> H+ + (S)-2-Acetolactate + NADH-P-OR-NOP (rxn44514)
- NAD + (R)-2,3-Dihydroxy-3-methylbutanoate <=> NADH + H+ + (S)-2-Acetolactate (rxn46792, EC 1.1.1.382)
Consumed in:
- H+ + (S)-2-Acetolactate => CO2 + (R)-Acetoin (rxn15383, EC 4.1.1.5)
- TPP + (S)-2-Acetolactate <=> Pyruvate + 2-Hydroxyethyl-ThPP (rxn15491, EC 2.2.1.6)
- (S)-2-Acetolactate <=> 2-Oxo-3-hydroxyisovalerate (rxn15511, EC 1.1.1.86, 5.4.99.3)
- H+ + (S)-2-Acetolactate + Acceptor <=> CO2 + DTYL + Donor-H2 (rxn24129)
- (S)-2-Acetolactate + PD00200 <=> CPLX0-7715 (rxn28716)
- A + (S)-2-Acetolactate <=> CO2 + DTYL + AH2 (rxn40288)